Organism: Bos taurus
Type: enzyme
EC: 5.3.4.1
General function: Posttranslational modification, protein turnover, chaperones

Associated metabolites:
Glutathione

Protein: Probable glutathione peroxidase 8 (gene GPX8, UniProt Q2NL01, BMDBP01272)